Col18a1
Organism: Mus musculus
Protein name: Collagen alpha-1(XVIII) chain

Receptors in cell-cell communication lists:
1. Gpc1 (Glypican-1): listed by Baccin 2020, Cain 2020, CellTalkDB, ConnectomeDB2025, LIANA mouse consensus, NicheNet v1, Skelly 2018; inferred from the human pair; ecm ligand; curators' verdict: correct; PMID 11336704, 11336700
2. Gpc4 (Glypican-4): listed by Baccin 2020, Cain 2020, CellTalkDB, ConnectomeDB2025, LIANA mouse consensus, Skelly 2018; ecm ligand; curators' verdict: correct; PMID 11336704
3. Kdr (Vascular endothelial growth factor receptor 2): listed by Baccin 2020, Cain 2020, ConnectomeDB2025, LIANA mouse consensus, NicheNet v1, Skelly 2018; inferred from the human pair; predicted; ecm ligand; curators' verdict: correct; PMID 12029087
4. Itga5 (Integrin alpha-5): listed by Cain 2020, ConnectomeDB2025, LIANA mouse consensus, NicheNet v1, Skelly 2018; inferred from the human pair; PMID 11158588, 12682293
5. Itgb1 (Integrin beta-1): listed by Cain 2020, ConnectomeDB2025, NicheNet v1, Skelly 2018; inferred from the human pair; PMID 12682293
6. Itgb3 (Integrin beta-3): listed by ConnectomeDB2025, LIANA mouse consensus, NicheNet v1; inferred from the human pair; predicted; PMID 12682293
7. Itgb5 (Integrin beta-5): listed by CellTalkDB, LIANA mouse consensus, NicheNet v1; predicted; PMID 17823253
8. Ptprs (Receptor-type tyrosine-protein phosphatase S): listed by Baccin 2020, ConnectomeDB2025, LIANA mouse consensus; inferred from the human pair; ecm ligand; curators' verdict: correct; PMID 11865065
9. Itga3 (Integrin alpha-3): listed by LIANA mouse consensus, NicheNet v1; predicted
10. Itgav (Integrin alpha-V): listed by ConnectomeDB2025, NicheNet v1; inferred from the human pair; predicted; PMID 11158588, 12682293
11. Flt1 (Vascular endothelial growth factor receptor 1): listed by NicheNet v1; predicted
12. Itga1+Itgb1: listed by LIANA mouse consensus
13. Itga10+Itgb1: listed by LIANA mouse consensus
14. Itga11+Itgb1: listed by LIANA mouse consensus
15. Itga2+Itgb1: listed by LIANA mouse consensus
16. Ptch1 (Protein patched homolog 1): listed by NicheNet v1; predicted
17. Sell (L-selectin): listed by NicheNet v1; predicted
18. Selp (P-selectin): listed by NicheNet v1; predicted